Lipoprotein biosynthesis (signal peptide cleavage) in Mycoplasmoides pneumoniae (strain ATCC 29342 / M129 / Subtype 1) (Mycoplasma pneumoniae)

Class: Protein modification

Member: Lipoprotein signal peptidase, gene lspA (MPN_293), UniProt P75484, EC 3.4.23.36
  Release of signal peptides from bacterial membrane prolipoproteins. Hydrolyzes -Xaa-Yaa-Zaa-|-(S,diacylglyceryl)Cys-, in which Xaa is hydrophobic (preferably Leu), and Yaa (Ala or Ser) and Zaa (Gly or Ala) have small, neutral side chains.
  Location: Cell membrane; Multi-pass membrane protein
  Evidence for the pathway: by sequence model
